Pathway: AMP biosynthesis via salvage pathway
Organism: Listeria monocytogenes serotype 4a (strain HCC23)

Class: Purine metabolism

Sub-pathway: AMP from ADP
Step 1 of 1: Adenylate kinase, gene adk (LMHCC_2923), UniProt B8DB29, EC 2.7.4.3
  AMP + ATP = 2 ADP [RHEA:12973]
  Location: Cytoplasm
  Function: Catalyzes the reversible transfer of the terminal phosphate group between ATP and AMP. Plays an important role in cellular energy homeostasis and in adenine nucleotide metabolism.
  Evidence for the pathway: by sequence model

Sub-pathway: AMP from adenine
Step 1 of 1: Adenine phosphoribosyltransferase, gene apt (LMHCC_1045), UniProt B8DHM4, EC 2.4.2.7
  AMP + diphosphate = 5-phospho-alpha-D-ribose 1-diphosphate + adenine [RHEA:16609]
  Location: Cytoplasm
  Function: Catalyzes a salvage reaction resulting in the formation of AMP, that is energically less costly than de novo synthesis.
  Evidence for the pathway: by sequence model
